An enzyme

## Reaction
* GDP-alpha-D-mannose + alpha-L-Rha-(1->3)-alpha-D-Gal-PP-Und = GDP + alpha-D-Man-(1->4)-alpha-L-Rha-(1->3)-alpha-D-Gal-PP-Und

## Reactions in KEGG
* GDP-D-mannose + G13156 <=> GDP + G13158 (R12740)

## Substrates
* GDP-alpha-D-mannose; alpha-L-Rha-(1->3)-alpha-D-Gal-PP-Und

## Products
* GDP; alpha-D-Man-(1->4)-alpha-L-Rha-(1->3)-alpha-D-Gal-PP-Und

The enzyme described above: GDP-mannose:alpha-L-Rha-(1->3)-alpha-D-Gal-PP-Und alpha-1,4-mannosyltransferase
EC 2.4.1.378
Class: Transferases > Glycosyltransferases > Hexosyltransferases
Systematic name: GDP-alpha-D-mannose:alpha-L-rhamnopyranosyl-(1->3)-alpha-D-galactopyranosyl-diphospho-ditrans,octacis-undecaprenol 4II-alpha-rhamnosyltransferase (configuration-retaining)
Also called: wbaU (gene name); rfbU (gene name)

## Comment
* The enzyme from Salmonella participates in the biosynthesis of the repeat unit of O antigens produced by strains that belong to the A, B, and D1 groups.

## Orthologs
* O-antigen biosynthesis alpha-1,4-mannosyltransferase (rfbU, wbaU, K25195)

## History
* EC 2.4.1.378 created 2021

## References
* Liu D et al. Glycosyl transferases of O-antigen biosynthesis in Salmonella enterica: identification and characterization of transferase genes of groups B, C2, and E1. J Bacteriol 175:3408-13 (1993) PMID:7684736
